Relations of Homo sapiens CDS2 in HumanCyc, through Pathway Commons
These relations were computed from reaction records, so a cited paper may support only one of the underlying steps.

CDS2 catalyses a step that follows the step catalysed by AGK [PMID 9889000]; CTPS1 [PMID 9889000, 16179339]; CTPS2 [PMID 9889000, 10899599, 16179339]; DGKA [PMID 9889000]; DGKB [PMID 9889000]; DGKD [PMID 9889000]; DGKE [PMID 9889000]; DGKG [PMID 9889000]; DGKH [PMID 9889000]; DGKI [PMID 9889000]; DGKK [PMID 9889000]; DGKQ [PMID 9889000]; DGKZ [PMID 9889000]; GPLD1 [PMID 9889000]; NAPEPLD [PMID 9889000, 16527816]; NME1 [PMID 9889000, 9924799]; NME2 [PMID 9889000, 9924799]; NME2P1 [PMID 9889000]; NME3 [PMID 9889000]; NME4 [PMID 9098850, 9099850, 9889000]; NME5 [PMID 9889000]; NME6 [PMID 9889000]; NME7 [PMID 9889000]; PLD1 [PMID 8530346, 9889000, 11481335, 20359546]; PLD2 [PMID 9889000].
CDS2 catalyses a step that follows the step catalysed by PLD3 [PMID 9889000]; PLD4 [PMID 9889000]; PLD6 [PMID 9889000].
CDS2 catalyses a step that precedes the step catalysed by CDIPT [PMID 8110188, 9407135, 9889000]; CRLS1 [PMID 3718705, 8380172, 9407135, 9889000, 16457353, 16547353 and 1 more]; PGS1 [PMID 3718705, 8380172, 9407135, 9889000, 14702039].